NPY signalling
Organism: Mus musculus
Source: CellChatDB v2

Ligand -> receptor pairs (+ joins subunits):
1. Npy -> Npy1r (secreted signaling; KEGG: mmu04080)
2. Npy -> Npy2r (secreted signaling; KEGG: mmu04080)
3. Npy -> Npy4r (secreted signaling; KEGG: mmu04080)
4. Npy -> Npy5r (secreted signaling; KEGG: mmu04080)
5. Npy -> Npy6r (secreted signaling; KEGG: mmu04080)
6. Npy -> Gpr83 (secreted signaling; KEGG: mmu04080)
7. Npy -> Pgr15l (secreted signaling; KEGG: mmu04080)
8. Ppy -> Npy1r (secreted signaling; KEGG: mmu04080)
9. Ppy -> Npy2r (secreted signaling; KEGG: mmu04080)
10. Ppy -> Npy4r (secreted signaling; KEGG: mmu04080)
11. Ppy -> Npy5r (secreted signaling; KEGG: mmu04080)
12. Ppy -> Npy6r (secreted signaling; KEGG: mmu04080)
13. Ppy -> Gpr83 (secreted signaling; KEGG: mmu04080)
14. Ppy -> Pgr15l (secreted signaling; KEGG: mmu04080)
15. Pyy -> Npy1r (secreted signaling; KEGG: mmu04080)
16. Pyy -> Npy2r (secreted signaling; KEGG: mmu04080)
17. Pyy -> Npy4r (secreted signaling; KEGG: mmu04080)
18. Pyy -> Npy5r (secreted signaling; KEGG: mmu04080)
19. Pyy -> Npy6r (secreted signaling; KEGG: mmu04080)
20. Pyy -> Gpr83 (secreted signaling; KEGG: mmu04080)
21. Pyy -> Pgr15l (secreted signaling; KEGG: mmu04080)

Ligand-side genes: Npy (Pro-neuropeptide Y); Ppy (Pancreatic polypeptide prohormone); Pyy (Peptide YY)
Receptor genes: Gpr83 (G protein-coupled receptor 83); Npy1r (Neuropeptide Y receptor type 1); Npy2r (Neuropeptide Y receptor type 2); Npy4r (Neuropeptide Y receptor type 4); Npy5r (Neuropeptide Y receptor type 5); Npy6r (Neuropeptide Y receptor type 6); Pgr15l